Pathway figure: The protective effect of H2S on vascular endothelial cells in type II diabetes model
Paper: Hydrogen sulfide decreases high glucose/palmitate-induced autophagy in endothelial cells by the Nrf2-ROS-AMPK signaling pathway. Jiaqi Liu, et al. Cell Biosci. 2016;6:33. PMC4877995, F8
Candidate Homo sapiens genes, from OCR of the figure and alias matching: GABPA, NFE2L2, ATP8A2, APRT, MFAP1, PRKAA1, PRKAA2, PRKAB1, PRKAB2, PRKAG1, PRKAG2, PRKAG3

Caption: The protective effect of H2S on vascular endothelial cells in type II diabetes model. HG and palmitate induces an increase in ROS production in vascular endothelial cells. Increased ROS leads to extremes oxidative stress which impairs ATP production. This alteration results in excessive autophagy, which finally induces cell death. Exogenous H2S attenuates ROS production through the Nrf2-ROS-AMPK pathway. Through attenuating ROS production, H2S inhibits this pathway, which reduces excessive autophagy. This effect of H2S can maintain the homeostasis of vascular endothelial cells and increase cell survival
